Left side:
- 2-methylpropanoyl-CoA [isobutyryl-CoA(4−)]: CHEBI:57338; formula C25H38N7O17P3S, charge -4; SMILES CC(C)C(=O)SCCNC(=O)CCNC(=O)[C@H](O)C(C)(C)COP(=O)([O-])OP(=O)([O-])OC[C@H]1O[C@@H](n2cnc3c(N)ncnc32)[C@H](O)[C@@H]1OP(=O)([O-])[O-]
- L-lysyl-[protein]: GENERIC:9752; reactive part L-lysine residue (CHEBI:29969)
Right side:
- N(6)-isobutanoyl-L-lysyl-[protein]: GENERIC:20555; reactive part N(6)-isobutanoyl-L-lysine residue (CHEBI:234239)
- CoA [coenzyme A(4−)]: CHEBI:57287; formula C21H32N7O16P3S, charge -4; SMILES CC(C)(COP(=O)([O-])OP(=O)([O-])OC[C@H]1O[C@@H](n2cnc3c(N)ncnc32)[C@H](O)[C@@H]1OP(=O)([O-])[O-])[C@@H](O)C(=O)NCCC(=O)NCCS
- H(+) [hydron]: CHEBI:15378; formula H, charge 1; SMILES [H+]
Reaction SMILES (left to right): CC(C)C(=O)SCCNC(=O)CCNC(=O)[C@H](O)C(C)(C)COP(=O)([O-])OP(=O)([O-])OC[C@H]1O[C@@H](N2C=NC3=C2N=CN=C3N)[C@H](O)[C@@H]1OP(=O)([O-])[O-].*N[C@@H](CCCC[NH3+])C(*)=O>>*N[C@@H](CCCCNC(=O)C(C)C)C(*)=O.CC(C)(COP(=O)([O-])OP(=O)([O-])OC[C@H]1O[C@@H](N2C=NC3=C2N=CN=C3N)[C@H](O)[C@@H]1OP(=O)([O-])[O-])[C@@H](O)C(=O)NCCC(=O)NCCS.[H+]
Status: approved, chemically balanced.

Literature: PMID:33313896

These participants make up RHEA:85279: 2-methylpropanoyl-CoA + L-lysyl-[protein] = N(6)-isobutanoyl-L-lysyl-[protein] + CoA + H(+)
Gene Ontology function: GO:0140186 protein N-acyltransferase activity
Specific form of: an acyl-CoA + L-lysyl-[protein] = N(6)-acyl-L-lysyl-[protein] + CoA + H(+) (RHEA:53916)
